MNXR113294: (2E,6E)-farnesyl-diphosphate diphosphate-lyase (cyclizing, avermitilol-forming)

Reaction: diphosphate + avermitilol = (2E,6E)-farnesyl diphosphate + H2O
Mass and charge balanced.
EC numbers: 4.2.3.96 (avermitilol synthase)

The same reaction in each source database:
- KEGG R09896 ((2E,6E)-farnesyl-diphosphate diphosphate-lyase (cyclizing, avermitilol-forming)): trans,trans-Farnesyl diphosphate + H2O <=> Avermitilol + Diphosphate
- MetaCyc RXN-12831: (2E,6E)-farnesyl diphosphate + H2O => avermitilol + diphosphate
- Rhea 32023: (2E,6E)-farnesyl diphosphate + H2O = avermitilol + diphosphate
- ModelSEED rxn16734 ((2E,6E)-farnesyl-diphosphate diphosphate-lyase (cyclizing, avermitilol-forming); R09896; avermitilol synthase): H2O + Farnesyldiphosphate = PPi + H+ + Avermitilol
